Reaction: sucrose + G01504 = 2 raffinose
Not balanced or not checked.
Compounds:
- sucrose (MNXM1104180; chebi:17992), C12H22O11, charge 0, SMILES OC[C@H]1O[C@@](CO)(O[C@H]2O[C@H](CO)[C@@H](O)[C@H](O)[C@H]2O)[C@@H](O)[C@@H]1O
- G01504 (MNXM735100; keggG:G01504)
- raffinose (MNXM1108339; chebi:16634), C18H32O16, charge 0, SMILES OC[C@H]1O[C@H](OC[C@H]2O[C@H](O[C@]3(CO)O[C@H](CO)[C@@H](O)[C@@H]3O)[C@H](O)[C@@H](O)[C@@H]2O)[C@H](O)[C@@H](O)[C@H]1O

The same reaction in each source database:
- KEGG: 2 Raffinose <=> G01504 + Sucrose

Names: raffinose:raffinose alpha-D-galactosyltransferase; raffinose--raffinose alpha-galactosyltransferase
EC numbers: 2.4.1.166 (raffinose--raffinose alpha-galactosyltransferase)
Source identifiers: KEGG R06139
MetaNetX MNXR146827
